# penicillin V amidase
KEGG ortholog K24041
Symbol: yxeI
EC: 3.5.1.11

[Reactions catalysed]
* Penicillin + H2O <=> Carboxylate + 6-Aminopenicillanate (R02170)

[Pathways]
* Penicillin and cephalosporin biosynthesis (map00311)
* Biosynthesis of secondary metabolites (map01110)

[Functional classification]
* KEGG Orthology (KO) > Brite Hierarchies > Protein families: metabolism > Peptidases and inhibitors
* Enzymes > 3. Hydrolases > 3.5  Acting on carbon-nitrogen bonds, other than peptide bonds > 3.5.1  In linear amides > 3.5.1.11  penicillin amidase
* Peptidases and inhibitors > Cysteine peptidases > Family C59

[Genes in model organisms]
* Bacillus subtilis subsp. subtilis 168: yxeI

[Cross-references]
* COG: COG3049
* GO: 0008953

[References]
* Rathinaswamy P et al. Cloning, purification, crystallization and preliminary structural studies of penicillin V acylase from Bacillus subtilis. Acta Crystallogr Sect F Struct Biol Cryst Commun 61:680-3 (2005) doi:10.1107/S1744309105017987
* Pundle A and SivaRaman H. Bacillus sphaericus penicillin V acylase: purification, substrate specificity, and active-site characterization. Curr Microbiol 34:144-8 (1997) PMID:9009066
